MNXR206115: reaction in the MetaNetX namespace

Reaction: diphosphate + H(+) + AMP + L-glutamate + NAD(+) = Deamino-NAD + L-glutamine + ATP + H2O
Mass and charge balanced.
Compounds:
- diphosphate (MNXM11; chebi:33019), HO7P2, charge -3, SMILES [H]OP(=O)([O-])OP(=O)([O-])[O-]
- H(+) (MNXM1; mnx:PROTON), H, charge 1, SMILES [H+]
- AMP (MNXM728294; chebi:456215), C10H12N5O7P, charge -2, SMILES NC1=NC=NC2=C1N=CN2[C@@H]1O[C@H](COP(=O)([O-])[O-])[C@@H](O)[C@H]1O
- L-glutamate (MNXM741173; chebi:29985), C5H8NO4, charge -1, SMILES [NH3+][C@@H](CCC(=O)[O-])C(=O)[O-]
- NAD(+) (MNXM8; chebi:57540), C21H26N7O14P2, charge -1, SMILES NC(=O)C1=CC=C[N+]([C@@H]2O[C@H](COP(=O)([O-])OP(=O)([O-])OC[C@H]3O[C@@H](N4C=NC5=C4N=CN=C5N)[C@H](O)[C@@H]3O)[C@@H](O)[C@H]2O)=C1
- Deamino-NAD (MNXM1560596; vmhM:dnad), C21H24N6O15P2, charge -2, SMILES NC1=C2N=CN(C3O[C@@H](COP(=O)([O-])OP(=O)([O-])OC[C@@H]4OC([N+]5=CC=CC(C(=O)[O-])=C5)C(O)[C@H]4O)[C@H](O)C3O)C2=NC=N1
- L-glutamine (MNXM37; chebi:58359), C5H10N2O3, charge 0, SMILES NC(=O)CC[C@H]([NH3+])C(=O)[O-]
- ATP (MNXM3; chebi:30616), C10H12N5O13P3, charge -4, SMILES NC1=NC=NC2=C1N=CN2[C@@H]1O[C@H](COP(=O)([O-])OP(=O)([O-])OP(=O)([O-])[O-])[C@@H](O)[C@H]1O
- H2O (WATER; mnx:WATER), H2O, charge 0, SMILES [H]O[H]

The same reaction in each source database:
- VMH NADS2: Water + ATP + L-glutamine + Deamino-NAD+ => h + Nicotinamide adenine dinucleotide + L-glutamate + AMP + Diphosphate
